phosphoinositides and their downstream targets
Signed pathway graph from BioCarta. Organism: Homo sapiens.
Genes (19): AKT1, ARF1, BAD, BTK, EEA1, GSK3A, GSK3B, GTF3A, LYN, PDPK1, PIP, PLCG1, PRKCE, PRKCZ, RAB5A, RAC1, RPS6KB1, TAMALIN, VAV2

- PIP3 activates or gives rise to (+) VAV2; PLCG1; GRASP; PRKCE; PRKCZ; BTK; PDPK1
- GRASP activates or gives rise to (+) ARF1
- ARF1 promotes (+) membrane budding (process)
- VAV2 activates or gives rise to (+) RAC1
- RAC1 promotes (+) cell migration (process)
- PIP2 activates or gives rise to (+) IP3; DAG; PDPK1; PRKCE; PRKCZ
- PRKCZ promotes (+) cell proliferation (process)
- PDPK1 activates or gives rise to (+) RPS6KB1; PRKCE; AKT1
- AKT1 activates or gives rise to (+) PFK; GSK3A; GSK3B; BAD
- BAD suppresses (-) cell survival (process)
- GSK3B promotes (+) cell survival (process)
- GSK3A promotes (+) cell survival (process)
- PFK promotes (+) cell survival (process)
- PRKCE promotes (+) cell proliferation (process)
- IP3 activates or gives rise to (+) Ca2+
- Ca2+ promotes (+) cell proliferation (process)
- PIP activates or gives rise to (+) EEA1; GTF3A
- LYN activates or gives rise to (+) BTK
- BTK activates or gives rise to (+) PLCG1
- PLCG1 activates or gives rise to (+) DAG
- RAB5A activates or gives rise to (+) EEA1
- EEA1 promotes (+) Golgi vesicle transport (process)